One subsystem of Kim2021 - Development of a Genome-Scale Metabolic Model and Phenome Analysis of the Probiotic Escherichia coli Strain Nissle 1917 (BioModels BIOMD0000001062), a genome-scale metabolic model of Escherichia coli: 15 reactions and 27 genes.
The model assigns no subsystems; reactions are grouped by the KEGG pathway of their KEGG reaction, so a group may be only a fragment of its pathway.

- Dihydroxyacetone phosphate => Methylglyoxal + Phosphate in the cytosol. Methylglyoxal synthase (EC 4.2.3.3), encoded by mgsA.
- H+ + Methylglyoxal + NADPH => Acetol cytosol + NADP+ in the cytosol. Aldose reductase (methylglyoxal) (EC 1.1.1.-), encoded by dkgA or dkgB or yeaE or gpr.
- H+ + Methylglyoxal + NADPH => L-Lactaldehyde + NADP+ in the cytosol. L-Lactaldehyde:NADP+ 1-oxidoreductase (EC 1.1.1.283, 1.2.1.49), no gene assigned.
- Acetyl-CoA + ATP + Bicarbonate => Malonyl CoA + ADP + H+ + Phosphate in the cytosol. Acetyl-CoA carboxylase (EC 6.4.1.2), encoded by accD and accB and accC and accA.
- Acetoacetate + Acetyl-CoA => Acetoacetyl-CoA + Acetate in the cytosol. Acetyl-CoA:acetoacetyl-CoA transferase (EC 2.8.3.9, 2.8.3.8), encoded by (atoA and atoD) or ydiF.
- 2 Acetyl-CoA <=> Acetoacetyl-CoA + CoA in the cytosol. Acetyl-CoA C-acetyltransferase (EC 2.3.1.9), encoded by atoB or fadI or fadA.
- 2-Oxobutanoate + CoA => Formate + Propanoyl-CoA in the cytosol. 2-Oxobutanoate formate lyase (EC 2.3.1.54), encoded by pflA and tdcE.
- Phosphate + Propanoyl-CoA => Propanoyl phosphate + CoA in the cytosol. Phosphate acetyltransferase (EC 2.3.1.8, 2.3.1.222), encoded by pta.
- H2O + Oxaloacetate + Propanoyl-CoA => 2-Methylcitrate + CoA + H+ in the cytosol. 2-methylcitrate synthase (EC 2.3.3.5), encoded by prpC.
- 2-Methylcitrate => Cis-2-Methylaconitate + H2O in the cytosol. 2-methylcitrate dehydratase (EC 4.2.1.79), encoded by prpD.
- Cis-2-Methylaconitate + H2O <=> Methylisocitrate in the cytosol. 2-methylisocitrate dehydratase (EC 4.2.1.99), encoded by acnB.
- Methylisocitrate <=> Pyruvate + Succinate in the cytosol. Methylisocitrate lyase (EC 4.1.3.30), encoded by prpB.
- ATP + CoA + Succinate <=> ADP + Phosphate + Succinyl-CoA in the cytosol. Succinyl-CoA synthetase (ADP-forming) (EC 6.2.1.5), encoded by sucD and sucC.
- Succinyl-CoA => (R)-Methylmalonyl-CoA in the cytosol. Methylmalonyl-CoA mutase (EC 5.4.99.2), encoded by scpA.
- ATP + CoA + Succinate <=> ADP + Phosphate + Succinyl-CoA in the cytosol. Succinyl-CoA synthetase (ADP-forming) (anaerobe) (EC 6.2.1.5), encoded by ECOLIN_RS23440 and ECOLIN_RS23445.

Genes: mgsA, accD, accB, accC, accA, atoA, atoD, ydiF, prpB, pta, prpC, atoB, fadI, fadA, prpD, dkgA, dkgB, yeaE, gpr, sucD, sucC, acnB, pflA, tdcE, scpA, ECOLIN_RS23440, ECOLIN_RS23445

Subsystem: Propanoate metabolism